Organism: Prochlorococcus marinus (strain SARG / CCMP1375 / SS120)

Member: Glycogen synthase, gene glgA (Pro_1052), UniProt Q7VBP0, EC 2.4.1.21
  [(1->4)-alpha-D-glucosyl](n) + ADP-alpha-D-glucose = [(1->4)-alpha-D-glucosyl](n+1) + ADP + H(+) [RHEA:18189]
  Evidence for the pathway: by sequence model
Member: 1,4-alpha-glucan branching enzyme GlgB, gene glgB (Pro_1078), UniProt Q7VBL4, EC 2.4.1.18
  Transfers a segment of a (1->4)-alpha-D-glucan chain to a primary hydroxy group in a similar glucan chain.
  Function: Catalyzes the formation of the alpha-1,6-glucosidic linkages in glycogen by scission of a 1,4-alpha-linked oligosaccharide from growing alpha-1,4-glucan chains and the subsequent attachment of the oligosaccharide to the alpha-1,6 position.
  Evidence for the pathway: by sequence model

Pathway: glycogen biosynthesis (glycan biosynthesis) in Prochlorococcus marinus (strain SARG / CCMP1375 / SS120).
